Reaction class: C1a-C1b:*-C6a:C4a-C4a
KEGG reaction class RC01775 (atom-type changes at the reaction centre, the different atoms and the matched atoms)

[Substrate-product pairs]
Acetaldehyde / 3-Oxopropanoate

[Reactions]
3-Oxopropanoate <=> Acetaldehyde + CO2 (R06973)

[Pathways]
Chloroalkane and chloroalkene degradation (rn00625)
Metabolic pathways (rn01100)
Microbial metabolism in diverse environments (rn01120)

[Orthologs]
malonate semialdehyde decarboxylase [EC:4.1.1.-] (K14422)
